UDP-3-O-acylglucosamine N-acyltransferase (gene LPXD, UniProt A6LDS1, HMDBP13838)

Organism: Parabacteroides distasonis ATCC 8503
EC: 2.3.1.191
Specific function: Catalyzes the N-acylation of UDP-3-O-acylglucosamine using 3-hydroxyacyl-ACP as the acyl donor. Is involved in the biosynthesis of lipid A, a phosphorylated glycolipid that anchors the lipopolysaccharide to the outer membrane of the cell.
Domains: Hexapep; (PF00132), LpxD (PF04613)

Associated metabolites
Lipopolysaccharide

Pathways
Lipopolysaccharide biosynthesis (map00540); LPS lipid A biosynthesis

Gene Ontology
Biological process: lipid A biosynthetic process
Molecular function: N-acyltransferase activity

References
PMID 17579514